EC 3.4.22.B62: cathepsin L3 (BRENDA) (part 2 of 2)
Reaction: 70fold preference for tosyl-Gly-Pro-Arg-7-amido-4-methylcoumarin over typical cathepsin substrates with hydrophobic or aliphatic residues in the S2 position. Efficiently cleaves type I collagen over different pH and temperature conditions

Molecular weight:
- 24500 Da (x * 24500, mature enzyme, SDS-PAGE); Fasciola hepatica [Robinson 2011]
- 35550 Da (pro-cathepsin L3, calculated from sequence); Fasciola hepatica [Cancela 2008]
- 37000 Da (SDS-PAGE); Fasciola hepatica [Robinson 2009]
- 37000 Da (x * 37000, proenzyme, SDS-PAGE); Fasciola hepatica [Robinson 2011]
- 38080 Da (x * 38080, isoform CL3-1, calculated from amino acid sequence); Fasciola hepatica [Zawistowska-Deniziak 2013]
- 38280 Da (x * 38280, isoform CL3-2, calculated from amino acid sequence); Fasciola hepatica [Zawistowska-Deniziak 2013]
- 46000 Da (x * 46000, recombinant proenzyme, SDS-PAGE); Fasciola hepatica [Zawistowska-Deniziak 2013]

pH optimum:
- 6 (using benzyloxycarbonyl-L-Val-L-Leu-L-Lys-7-amido-4-methylcoumarin as substrate); Fasciola hepatica [Corvo 2009]
- 7; Fasciola hepatica [Corvo 2009]
- 7 (using tosyl-Gly-L-Pro-L-Arg-7-amido-4-methylcoumarin as substrate); Fasciola hepatica [Corvo 2009]

pH range:
- 5-9 (CL3 has about 70% of the maximum activity at pH 5.0 and about 40% of the maximum activity at pH 9.0 using benzyloxycarbonyl-L-Val-L-Leu-L-Lys-7-amido-4-methylcoumarin as substrate); Fasciola hepatica [Corvo 2009]
- 5.5-8 (CL3 has 35% of the maximum activity at pH 5.5 and about 70% of the maximum activity at pH 8.0 using tosyl-Gly-L-Pro-L-Arg-7-amido-4-methylcoumarin as substrate); Fasciola hepatica [Corvo 2009]
- 6-8 (pH 6: about 70% of maximal activity, pH 8.0: abput 70% of maximal activity); Fasciola hepatica [Corvo 2009]

Temperature optimum:
- 37 °C (assay at); Fasciola hepatica [Ferraro 2019]

pI:
- 6.18 (pro-cathepsin L3, calculated from sequence); Fasciola hepatica [Cancela 2008]

pH stability:
- 7 (37°C, 50% loss of activity after 8 h, 64% loss of activity after 24 h); Fasciola hepatica [Corvo 2009]
- 7 (50% of the activity is conserved after 8 h incubation and 36% of it is retained after 24 h incubation at pH 7.0 and 37°C); Fasciola hepatica [Corvo 2009]

Cloning:
- baculovirus produced procathepsin L3 partly protects rats against fasciolosis, whereas the same coding region expressed in yeast does not; Fasciola hepatica [Reszka 2005]
- expressed in Escherichia coli BL21 and Pichia pastoris X33 cells; Fasciola hepatica [Zawistowska-Deniziak 2013]
- expressed in Hansenula polymorpha; Fasciola hepatica [Corvo 2013]
- expressed in Hansenula polymorpha strain NCYC 495; Fasciola hepatica [Corvo 2009]
- expressed in Pichia angusta; Fasciola hepatica [Robinson 2011]
- recombinant expression of a CL3 cDNA in Saccharomyces cerevisiae results in secretion of the proenzyme form; Fasciola hepatica [Harmsen 2004]
- the proenzyme is expressed in the methylotrophic yeast Hansenula polymorpha and the mature enzyme is obtained from the culture medium; Fasciola hepatica [Corvo 2009]

Purification:
- HiTrap QXL column chromatography, gel filtration; Fasciola hepatica [Corvo 2009]
- Ni-NTA-agarose column chromatography; Fasciola hepatica [Robinson 2011]
- nickel affinity column chromatography; Fasciola hepatica [Zawistowska-Deniziak 2013]

Application:
- drug development (cathepsin L3 is a protease that plays important roles during the life cycle of fluke. Due to its particular collagenolytic activity it is considered an attractive drug target in the infective phase of Fasciola hepatica); Fasciola hepatica [Hernandez Alvarez 2015]

Names used:
- cathepsin L clade 3; Fasciola hepatica [Robinson 2011]
- cathepsin L3; Fasciola hepatica [Corvo 2009, Reszka 2005, Robinson 2009]
- CL3; Fasciola hepatica [Harmsen 2004, Cancela 2008, Corvo 2009, Robinson 2009, Robinson 2011, Zawistowska-Deniziak 2013, Corvo 2013]
- CL3-1 (isoform with high expression); Fasciola hepatica [Zawistowska-Deniziak 2013]
- CL3-2 (isoform with low expression); Fasciola hepatica [Zawistowska-Deniziak 2013]
- FhCL3; Fasciola hepatica [Corvo 2009, Celias 2019, Mebius 2018, Ferraro 2019, Hernandez Alvarez 2015]
- FheCL3; Fasciola hepatica [Reszka 2005]
- NEJ protein 8; Fasciola hepatica [Tkalcevic 1995]
- newly excysted juvenile protein 8; Fasciola hepatica [Tkalcevic 1995]
- SmCL3; Schistosoma mansoni [Mebius 2018]

References:
[Harmsen 2004] Harmsen, M.M.; Cornelissen, J.B.; Buijs, H.E.; Boersma, W.J.; Jeurissen, S.H.; van Milligen, F.J. Identification of a novel Fasciola hepatica cathepsin L protease containing protective epitopes within the propeptide (2004), Int. J. Parasitol., 34, 675-682.
[Tkalcevic 1995] Tkalcevic, J.; Ashman, K.; Meeusen, E. Fasciola hepatica: rapid identification of newly excysted juvenile proteins (1995), Biochem. Biophys. Res. Commun., 213, 169-174.
[Cancela 2008] Cancela, M.; Acosta, D.; Rinaldi, G.; Silva, E.; Duran, R.; Roche, L.; Zaha, A.; Carmona, C.; Tort, J.F. A distinctive repertoire of cathepsins is expressed by juvenile invasive Fasciola hepatica (2008), Biochimie, 90, 1461-1475.
[Corvo 2009] Corvo, I.; Cancela, M.; Cappetta, M.; Pi-Denis, N.; Tort, J.F.; Roche, L. The major cathepsin L secreted by the invasive juvenile Fasciola hepatica prefers proline in the S2 subsite and can cleave collagen (2009), Mol. Biochem. Parasitol., 167, 41-47.
[Reszka 2005] Reszka, N.; Cornelissen, J.B.; Harmsen, M.M.; Bienkowska-Szewczyk, K.; de Bree, J.; Boersma, W.J.; Rijsewijk, F.A. Fasciola hepatica procathepsin L3 protein expressed by a baculovirus recombinant can partly protect rats against fasciolosis (2005), Vaccine, 23, 2987-2993.
[Robinson 2009] Robinson, M.W.; Menon, R.; Donnelly, S.M.; Dalton, J.P.; Ranganathan, S. An integrated transcriptomics and proteomics analysis of the secretome of the helminth pathogen Fasciola hepatica: proteins associated with invasion and infection of the mammalian host (2009), Mol. Cell. Proteomics, 8, 1891-1907.
[Robinson 2011] Robinson, M.W.; Corvo, I.; Jones, P.M.; George, A.M.; Padula, M.P.; To, J.; Cancela, M.; Rinaldi, G.; Tort, J.F.; Roche, L.; Dalton, J.P. Collagenolytic activities of the major secreted cathepsin L peptidases involved in the virulence of the helminth pathogen, Fasciola hepatica (2011), PLoS Negl. Trop. Dis., 5, e1012.
[Zawistowska-Deniziak 2013] Zawistowska-Deniziak, A.; Wasyl, K.; Norbury, L.J.; Wesolowska, A.; Bien, J.; Grodzik, M.; Wisniewski, M.; Baska, P.; Wedrychowicz, H. Characterization and differential expression of cathepsin L3 alleles from Fasciola hepatica (2013), Mol. Biochem. Parasitol., 190, 27-37.
[Corvo 2013] Corvo, I.; ODonoghue, A.J.; Pastro, L.; Pi-Denis, N.; Eroy-Reveles, A.; Roche, L.; McKerrow, J.H.; Dalton, J.P.; Craik, C.S.; Caffrey, C.R.; Tort, J.F. Dissecting the active site of the collagenolytic cathepsin L3 protease of the invasive stage of Fasciola hepatica (2013), PLoS Negl. Trop. Dis., 7, e2269.
[Celias 2019] Celias, D.P.; Corvo, I.; Silvane, L.; Tort, J.F.; Chiapello, L.S.; Fresno, M.; Arranz, A.; Motran, C.C.; Cervi, L. Cathepsin L3 from Fasciola hepatica induces NLRP3 inflammasome alternative activation in murine dendritic cells (2019), Front. Immunol., 10, 552 .
[Mebius 2018] Mebius, M.M.; Op Heij, J.M.J.; Tielens, A.G.M.; de Groot, P.G.; Urbanus, R.T.; van Hellemond, J.J. Fibrinogen and fibrin are novel substrates for Fasciola hepatica cathepsin L peptidases (2018), Mol. Biochem. Parasitol., 221, 10-13 .
[Ferraro 2019] Ferraro, F.; Merlino, A.; Gil, J.; Cerecetto, H.; Corvo, I.; Cabrera, M. Cathepsin L inhibitors with activity against the liver fluke identified from a focus library of quinoxaline 1,4-di-N-oxide derivatives (2019), Molecules, 24, 2348 .
[Hernandez Alvarez 2015] Hernandez Alvarez, L.; Naranjo Feliciano, D.; Hernandez Gonzalez, J.E.; de Oliveira Soares, R.O.; Barreto Gomes, D.E.; Pascutti, P.G. Insights into the Interactions of Fasciola hepatica cathepsin L3 with a substrate and potential novel inhibitors through in silico approaches (2015), PLoS Negl. Trop. Dis., 9, e0003759 .